Organism: Homo sapiens
Source: DEPOD

Protein substrates and sites (21):
- CD33 (CD33 molecule): (in vitro); PMID 10206955
- ERBB2 (erb-b2 receptor tyrosine kinase 2): (in vitro); PMID 28065597
- ESR1 (estrogen receptor 1): Tyr-537 NVVPLyDLLLE (in vitro); PMID 7539106
- NTRK1 (neurotrophic receptor tyrosine kinase 1): Tyr-674, Tyr-675 in Isoform TrkA-I IYSTDyYRVGG, YSTDYyRVGGR (in vitro and in vivo); PMID 14662744
- HOXA10 (homeobox A10): Tyr-343, Tyr-360 KKRCPyTKHQT, FLFNMyLTRER (in vitro); PMID 12145285
- KIT (KIT proto-oncogene, receptor tyrosine kinase): (in vitro); PMID 7684496
- ACTN1 (actinin alpha 1): (in vitro and in vivo); PMID 15070900
- LYN (LYN proto-oncogene, Src family tyrosine kinase): Tyr-397 IEDNEyTAREG (in vivo); PMID 15537644
- ROS1 (ROS proto-oncogene 1, receptor tyrosine kinase): (in vivo); PMID 11266449
- CASP8 (caspase 8): Tyr-397, Tyr-465 in isoform 4 SEEQPyLEMDL, LTEVNyEVSNK (in vivo); PMID 18086677
- NFAT5 (nuclear factor of activated T cells 5): Tyr-143 RHTVLyISPPP (in vitro and in vivo); PMID 20351292
- ERBB4 (erb-b2 receptor tyrosine kinase 4): Tyr-984 DPQRyLVIQG (in vitro); PMID 28065597
- CD22 (CD22 molecule): Tyr-777 DDTVSyAILRF (in vivo); PMID 8627166, 10228003, 9890995
- CTNND1 (catenin delta 1): (in vivo); PMID 10835420
- KDR (kinase insert domain receptor): Tyr-1059, Tyr-1175 YKDPDyVRKGD, QDGKDyIVLPI (in vivo); PMID 18377662
- EGFR (epidermal growth factor receptor): (in vitro and in vivo); PMID 9038217
- GAB2 (GRB2 associated binding protein 2): Tyr-632 DEKVDyVQVDK (in vitro); PMID 11812650
- JAK2 (Janus kinase 2): (in vivo); PMID 8943354
- SRC (SRC proto-oncogene, non-receptor tyrosine kinase): Tyr-338, Tyr-419, Tyr-530 SEEPIyIVTEY, IEDNEyTARQG, STEPQyQPGEN (in vitro and in vivo); PMID 9261115
- LCK (LCK proto-oncogene, Src family tyrosine kinase): Tyr-394 IEDNEyTAREG (in vitro and in vivo); PMID 11294838, 10617656
- NOS1 (nitric oxide synthase 1): (in vivo); PMID 11511520

Phosphatase: PTPN6 (protein tyrosine phosphatase non-receptor type 6)
